SLC4A8 (solute carrier family 4, sodium bicarbonate cotransporter, member 8)
Signalling relations curated in SPIKE. Organism: Homo sapiens.

Interacts with: CA2 (IP) [PMID 16189514]